D-alanine biosynthesis in Lactobacillus delbrueckii subsp. bulgaricus (strain ATCC BAA-365 / Lb-18)

Class: Amino-acid biosynthesis

Sub-pathway: D-alanine from L-alanine
Step 1 of 1: Alanine racemase, gene alr (LBUL_0315), UniProt Q04C45, EC 5.1.1.1
  L-alanine = D-alanine [RHEA:20249]
  Cofactors: pyridoxal 5'-phosphate
  Evidence for the pathway: by sequence model
